Automatic matches of the figure's words to Homo sapiens gene names (unchecked): SMAD3, NOX4, SLC7A11, GPX4, CDH1

Caption: Schematic overview of renal fibrosis, ferroptosis, and TGF-β/Smad pathway activation in chronic kidney disease (CKD). This figure depicts the pathological mechanisms underlying renal fibrosis in CKD associated with ferroptosis. Tubular injury activates Fe2+ accumulation, leading to the Fenton reaction that generates reactive oxygen species (ROS). Increased ROS levels promote lipid peroxidation, which is inhibited by SLC7A11 and GPX4. Concurrently, the TGF-β1/Smad3 signaling, which is activated by tubular injury, enhances ROS production by triggering NOXs/NOX4 and promotes epithelial-mesenchymal transition (EMT). This complex pathway leads to myofibroblast activation through ferroptosis, characterized by α-SMA activation and enhanced production of ECM components (e.g., COLI, COLIV and FN), exacerbating kidney fibrosis
Paper: Inhibitory effects of herbal monomers on ferroptosis in renal fibrosis: a review and mechanistic study. Kaixiang Liu, et al. Front Pharmacol. 2025;16(NA). PMC12321836, F4
Pathway figure: Renal fibrosis, ferroptosis, and TGFB/Smad pathway activation in chronic kidney disease (CKD)
